MNXR199857: reaction in the MetaNetX namespace

Reaction: 4-O-(beta-D-mannosyl)-erythritol + an acyl-CoA = a 4-O-(2'-O-acyl-beta-D-mannopyranosyl)-erythritol + CoA
Not balanced or not checked.
Compounds:
- 4-O-(beta-D-mannosyl)-erythritol (MNXM1559768; metacycM:CPD-25644), C10H20O9, charge 0, SMILES OC[C@@H](O)[C@@H](O)CO[C@@H]1O[C@H](CO)[C@@H](O)C(O)[C@@H]1O
- an acyl-CoA (MNXM729253; metacycM:ACYL-COA), C22H31N7O17P3S*, charge -4, SMILES [*]C(=O)SCCNC(=O)CCNC(=O)[C@H](O)C(C)(C)COP(=O)([O-])OP(=O)([O-])OC[C@H]1O[C@@H](N2C=NC3=C2N=CN=C3N)[C@H](O)[C@@H]1OP(=O)([O-])[O-]
- a 4-O-(2'-O-acyl-beta-D-mannopyranosyl)-erythritol (MNXM1562773; metacycM:CPD-25645), C11H19O10*, charge 0, SMILES [*]C(=O)O[C@H]1C(O)[C@H](O)[C@@H](CO)O[C@H]1OC[C@H](O)[C@H](O)CO
- CoA (MNXM727276; chebi:57287), C21H32N7O16P3S, charge -4, SMILES CC(C)(COP(=O)([O-])OP(=O)([O-])OC[C@H]1O[C@@H](N2C=NC3=C2N=CN=C3N)[C@H](O)[C@@H]1OP(=O)([O-])[O-])[C@@H](O)C(=O)NCCC(=O)NCCS
EC numbers: 2.3.1

The same reaction in each source database:
- MetaCyc RXN-23182: an acyl-CoA + 4-O-(beta-D-mannosyl)-erythritol => a 4-O-(2'-O-acyl-beta-D-mannopyranosyl)-erythritol + coenzyme A
